Organism: Homo sapiens
Category: Drug Action

Compounds and other labels in the diagram:
Praziquantel

Pathway: Praziquantel Drug Metabolism Action Pathway (PW145150)